Z-decay: degradation of maternal mRNAs by zygotically expressed factors

Organism: Homo sapiens
Source: Reactome R-HSA-9820865; GO: maternal-to-zygotic transition of gene expression (GO:0160021)

Maternal transcripts accumulate in the oocyte during oogenesis. Subsets of maternal transcripts are degraded during later development of the unfertilized oocyte and after fertilization of the oocyte. Zygotic decay (Z-decay) refers to the degradation of maternal transcripts by factors expressed by the zygotic genome after fertilization. In the zygote the YAP1:TEAD4 complex activates expression of TUT4 and TUT7 which then uridylate the 3' ends of specific, partially deadenylated maternal transcripts (inferred from mouse zygotes in Sha et al. 2020). The terminal uridylate residues recruit PABPN1 which recruits the 3'-5' ribonuclease DIS3L2 to degrade the mRNA (inferred from mouse homologs in Zhao et al. 2022). Absence of TUT4, TUT7, or PABPN1 results in altered mRNA abundances (inferred from mouse zygotes in Morgan et al. 2017, Sha et al. 2020, Zhao et al. 2022) and infertility (Morgan et al. 2017, Zhao et al. 2022). BTG4 expressed in oocytes and present in zygotes also plays a role in Z-decay possibly by recruiting the CCR4-NOT complex to deadenylate mRNAs prior to uridylation (inferred from mouse zygotes in Sha et al. 2020). Similar patterns of expression and mRNA decay are observed in human and mouse zygotes (Sha et al. 2020).
References, PMID: 28792939, 31777931, 33004802, 34904664

Parent pathway: Maternal to zygotic transition (MZT)

Steps in order:

1. TUT4,TUT7 oligouridylate mRNA
Equation: Partially Deadenylated mRNA Complex + UTP → Uridylated partially Deadenylated mRNA Complex + PPi
Compartment: cytosol
Catalyst: TUT4,TUT7, RNA uridylyltransferase activity (EC 2.7.7.52)
Uridylyltransferases mediate the terminal uridylation of mRNAs, RISC-cleaved transcripts and of various non-coding RNAs including miRNAs and their precursors mRNAs (Scott and Norbury 2013, Lee et al. 2014, Munoz-Tello et al. 2015, Scheer et al. 2016).
TUT4 and TUT7 (ZCCHC11, ZCCHC6) are mRNA uridylation enzymes that can act on the majority of mammalian mRNAs (Lim et al. 2014). More than 85% of mRNAs are uridylated at a frequency of higher than 1% in NIH 3T3 and HeLa cells (Chang et al. 2014). Uridylated tails were found mainly on mRNAs with polyA tails of less than 25 nucleotides, suggesting that uridylation may occur after deadenylation. There was a negative correlation between uridylation frequency and mRNA half‑life, suggesting a role of uridylation in general mRNA decay (Lim et al. 2014). TUT4 and TUT7 (ZCCHC11, ZCCHC6) also uridylate replication-dependent histone mRNAs, which are not polyadenylated, to facilitate their degradation (Lackey et al 2016, Schmidt et al. 2011, Mullen & Marzluff 2008, Hoefig et al. 2013, Slevin et al. 2014). TUT4 and TUT7 also uridylate miRNAs and their precursors (Thornton et al. 2014, Lee et al. 2014, Ha & Kim 2014). Mono-uridylation of pre-miRNA facilitates miRNA processing, while polyuridylation of pre-miRNA triggers their degradation (Heo et al. 2012).
TUT4 and TUT7 are expressed during zygotic genome activation and uridylate the 3' ends of specific maternal mRNAs thereby targeting those mRNAs for degradation (inferred from mouse zygotes in Zhao et al. 2022). PABPN1L binds the terminal oligouridylate and recruits DIS3L2, a 3'-5' exoribonuclease (inferred from mouse zygotes in Zhao et al. 2022).
Where:
  Partially Deadenylated mRNA Complex = complex of PABPC1, mature mRNA (eukaryotic, capped and partially deadenylated), eIF4A, EIF4G1, PAIP1, eIF4B, eIF4E
  eIF4A = any of EIF4A1, EIF4A2, EIF4A3(2-411)
  Uridylated partially Deadenylated mRNA Complex = complex of PABPC1, eIF4A, EIF4G1, Uridylated mRNA, PAIP1, eIF4B, eIF4E
  Uridylated mRNA = complex of mature mRNA (eukaryotic, capped and partially deadenylated), uridine residue
  TUT4,TUT7 = any of TUT7, TUT4
References, PMID: 23063654, 24582499, 27592415, 25480299, 26078976, 21051505, 34904664, 23385389, 25027649, 25223788, 18172165, 27609902, 25171402, 24656133, 15528436, 23202588
Follows, from another pathway: Expression of TUT4 in the embryo (in Zygotic genome activation (ZGA)); Expression of TUT7 in the embryo (in Zygotic genome activation (ZGA)); PAN2-PAN3 complex partially deadenylates mRNA (in Deadenylation of mRNA)
Leads to: step 2

2. PABPN1 binds oligouridylated mRNA
Equation: Uridylated partially Deadenylated mRNA Complex + PABPN1 → PABPN1:uridylated partially deadenylated mRNA complex
Compartment: cytosol
PABPN1 is expressed during zygotic genome activation, binds terminally uridylated maternal mRNAs, and recruits the 3'-5' exoribonuclease DIS3L2 to degrade the mRNA (inferred from mouse homologs).
Where:
  PABPN1:uridylated partially deadenylated mRNA complex = complex of Uridylated partially Deadenylated mRNA Complex, PABPN1
Leads to: step 3

3. DIS3L2 binds PABPN1 in PABPN1:uridylated mRNA complex
Equation: PABPN1:uridylated partially deadenylated mRNA complex + DIS3L2 → DIS3L2:PABPN1:uridylated partially deadenylated mRNA complex
Compartment: cytosol
PABPN1 bound to uridylated maternal mRNA binds DIS3L2, a 3'-5' exoribonuclease that then degrades the mRNA (inferred from mouse homologs).
Where:
  DIS3L2:PABPN1:uridylated partially deadenylated mRNA complex = complex of PABPN1:uridylated partially deadenylated mRNA complex, DIS3L2
Leads to: step 4

4. DIS3L2 hydrolyzes uridylated mRNA
Equation: DIS3L2:PABPN1:uridylated partially deadenylated mRNA complex + H2O → DIS3L2 + PABPN1
Compartment: cytosol
Catalyst: DIS3L2:PABPN1:uridylated partially deadenylated mRNA complex, 3'-5'-RNA exonuclease activity (active unit: DIS3L2) (EC 3.1.13)
PABPN1 bound to 3' uridylated mRNA recruits DIS3L2, an exosome-independent 3'-5' exoribonuclease that degrades the mRNA (inferred from mouse homologs).

Members (12): DIS3L2, EIF4A1, EIF4A2, EIF4A3, EIF4B, EIF4E, EIF4G1, PABPC1, PABPN1, PAIP1, TUT4, TUT7